MIR758 (Homo sapiens): relations recorded in Comparative Toxicogenomics Database
Gene-to-gene relations here were derived automatically, often by joining two papers through a shared chemical. They need not mean that one gene acts on the other.

MIR758 has its expression controlled by TP73 [PMID 21245298].
MIR758 is affected by benzo[a]pyrene [PMID 27901495]; crocidolite asbestos [PMID 32311379]; methylisothiazolinone [PMID 31629900]; sirolimus; toluene [PMID 28245982].